Organism: Bacillus subtilis 168
Source: SubtiWiki functional category

Genes and their functions:
- mtlA (BSU_03981): mannitol uptake and phosphorylation, control of mtlR activity
   product: mannitol-specific PTS, EIICB
   EC: 2.7.1.69
   reaction: D-mannitol + Nπ-phospho-L-histidyl-[protein] => D-mannitol 1-phosphate + L-histidyl-[protein] (according to UniProt)
   modification: phosphorylation on Ser-559 [PMID 17218307]
   localization: cell membrane (according to UniProt)
- mtlD (BSU_03990): mannitol utilization
   product: mannitol-1-phosphate 5-dehydrogenase
   EC: 1.1.1.17
   reaction: D-mannitol 1-phosphate + NAD+ => β-D-fructose 6-phosphate + NADH (according to UniProt)
- mtlF (BSU_03982): mannitol uptake and phosphorylation
   product: mannitol-specific PTS, EIIA
- mtlR (BSU_04160): regulation of mannitol utilization
   product: transcriptional activator, PRD-type
   reaction: binding to the promoter region of the mtlA-mtlF-mtlD operon and activation of expression
   effectors: activity is stimulated by ptsH-dependent phosphorylation in PRD2 (mechnism of carbon catabolite repression) [PMID 20444094]; activity is inhibited by mtlF-dependent phosphorylation in the EIIB(Gat)-like domain on Cys-419 (this prevents activity in the absence of mannitol and allows induction in presence of mannitol) [PMID 20444094]
   modification: phosphorylated on His-342 and/or His-399 by ptsH [PMID 20444094]; phosphorylation on His-599 by mtlA [PMID 20444094]; phosphorylation on Cys-419 by mtlF [PMID 20444094]
   localization: upon interaction with non-phosphorylated mtlA, the active mtlR localizes to the membrane [PMID 23279188]

This is the category Utilization of mannitol

Parent categories: Metabolism > Carbon metabolism > Utilization of specific carbon sources
